MNXR186070: reaction in the MetaNetX namespace

Reaction: Holo-Base-off-His-on-Enzymes + RH = Protein-Histidines + adenosylcob(III)alamin-[corrinoid adenosyltranferase]
Not balanced or not checked.

The same reaction in each source database:
- ModelSEED rxn45042: Protein-Histidines + B12-Corrinoid-Adenosyltranferase = RH + Holo-Base-off-His-on-Enzymes
